MNXR129753: pyruvate kinase

Reaction: Cidofovir monophosphate (MNXM163339) + phosphoenolpyruvate (MNXM73) = Cidofovir diphosphate (MNXM163782) + pyruvate (MNXM23)
Not balanced or not checked.
EC numbers: 2.7.1.40 (pyruvate kinase)

The same reaction in each source database:
- SABIO-RK 10478: Phosphoenolpyruvate + Cidofovir monophosphate = Pyruvate + Cidofovir diphosphate
